Organism: Homo sapiens

Receptors in cell-cell communication lists:
1. CD69 (Early activation antigen CD69): listed by ConnectomeDB2025; PMID 28783682

Ligand: MYL12B
Protein name: Myosin regulatory light chain 12B